Organism: Homo sapiens

Ligands in cell-cell communication lists:
- HLA-G (HLA class I histocompatibility antigen, alpha chain G): listed by CellChatDB (via LIANA), CellChatDB v2, CellPhoneDB v5, CellTalkDB, Cellinker (via LIANA), ConnectomeDB2025, ICELLNET (via LIANA), ICELLNET v2, LIANA consensus, LRdb, NicheNet v1, NicheNet v2, OmniPath ligrecextra, Ramilowski 2015, connectomeDB2020, iTALK; MHC-I signalling; cell-cell contact; Signaling by HLA; ligand-receptor; HLA recognition; plasma membrane ligand; literature supported; stimulation; PMID 28484462, 24987108, 17056715, 19841038, 15718280, 9933109, 12853576, 12874224, 19583775, 16455647, 16189514, 31273318, 31694909, 24018270
- HLA-A (HLA class I histocompatibility antigen, A alpha chain): listed by CellTalkDB, Cellinker (via LIANA), ConnectomeDB2025, ICELLNET (via LIANA), ICELLNET v2, LIANA consensus, LRdb, NicheNet v2, OmniPath ligrecextra, Ramilowski 2015, connectomeDB2020, iTALK; HLA recognition; plasma membrane ligand; literature supported; PMID 9285411, 9382880, 12897781, 12853576, 21270408, 27649529, 19124746, 28903331, 30365927, 16189514, 24018270
- HLA-B (HLA class I histocompatibility antigen, B alpha chain): listed by CellTalkDB, Cellinker (via LIANA), ConnectomeDB2025, ICELLNET (via LIANA), ICELLNET v2, LIANA consensus, LRdb, NicheNet v2, OmniPath ligrecextra, Ramilowski 2015, connectomeDB2020, iTALK; HLA recognition; plasma membrane ligand; literature supported; PMID 9285411, 9382880, 12853576, 21270408, 27649529, 16189514, 24018270
- HLA-C (HLA class I histocompatibility antigen, C alpha chain): listed by CellTalkDB, Cellinker (via LIANA), ConnectomeDB2025, ICELLNET (via LIANA), ICELLNET v2, LIANA consensus, LRdb, NicheNet v2, OmniPath ligrecextra, Ramilowski 2015, connectomeDB2020, iTALK; HLA recognition; plasma membrane ligand; literature supported; PMID 9285411, 9382880, 12853576, 21270408, 16189514, 24018270
- HLA-F (HLA class I histocompatibility antigen, alpha chain F): listed by CellChatDB (via LIANA), CellChatDB v2, CellPhoneDB v5, ConnectomeDB2025, ICELLNET (via LIANA), ICELLNET v2, LIANA consensus, LRdb, NicheNet v2, connectomeDB2020; MHC-I signalling; cell-cell contact; Signaling by HLA; ligand-receptor; HLA recognition; plasma membrane ligand; PMID 28484462, 11169396, 9285411, 9382880
- B2M (Beta-2-microglobulin): listed by CellTalkDB, LRdb, NicheNet v2, OmniPath ligrecextra, Ramilowski 2015, connectomeDB2020, iTALK; secreted ligand; literature supported; PMID 12897781, 28636952, 28903331, 30365927, 31694909, 18632577, 16189514, 31273318
- INS (Insulin): listed by CellPhoneDB (via LIANA), CellTalkDB, LIANA consensus; PMID 32103204
- BTNL8 (Butyrophilin-like protein 8): listed by Cellinker (via LIANA), NicheNet v2
- FLT4 (Vascular endothelial growth factor receptor 3): listed by Cellinker (via LIANA)
- IL6R (Interleukin-6 receptor subunit alpha): listed by Cellinker (via LIANA)

Receptor: LILRB1
Protein name: Leukocyte immunoglobulin-like receptor subfamily B member 1